Fingolimod Hydrochloride
Homo sapiens, Comparative Toxicogenomics Database, MeSH D000068876

Fingolimod Hydrochloride results in decreased expression of mRNA:
- BCL2, CCR4, CCR7, CD19, CD28, CD3E, CD40LG, CD8A, FOXP3 (PMID 28662296)
- CCND1, CXCR4, CYP19A1, CYP1A1, CYP1B1 (PMID 29654831)

Fingolimod Hydrochloride results in increased expression of mRNA:
- CCNG2, ZBED8, HMGCR, HMGCS1, IDI1, KLHL24, PDCD4, SQLE (PMID 24356939)
- ABCA1 (PMID 20056921)
- COMT (PMID 29654831)

Fingolimod Hydrochloride results in increased expression of protein:
- ATG12, ATG3, ATG5, ATG7, RIPK1, RIPK3 (PMID 25939952)
- ABCA1, NPC1 (PMID 20056921)

Fingolimod Hydrochloride results in decreased phosphorylation of protein:
- AKT1, MTOR, RPS6KB1 (PMID 25939952)
- TFE3 (PMID 29945972)

Fingolimod Hydrochloride results in increased cleavage of protein:
- CASP3, CASP8, PARP1 (PMID 25939952)

Fingolimod Hydrochloride results in decreased expression of protein:
- ESR2 (PMID 29654831)
- S1PR1 (PMID 24859201)
- SQSTM1 (PMID 25939952)

Fingolimod Hydrochloride results in increased phosphorylation of protein:
- MAPK1, MAPK3, TP53 (PMID 25939952)

Fingolimod Hydrochloride results in increased activity of protein:
- CASP3 (PMID 29654831)

Fingolimod Hydrochloride metabolite binds to protein:
- HDAC1 (PMID 24859201)

Fingolimod Hydrochloride results in decreased activity of protein:
- KCNH2 (PMID 25223691)

Fingolimod Hydrochloride analog results in decreased activity of protein:
- S1PR1 (PMID 24420784)

Interactions in context:
- [Fingolimod Hydrochloride results in increased abundance of 27-hydroxycholesterol] which results in increased expression of ABCA1 mRNA (PMID 20056921)
- NPC1 protein affects the reaction [Fingolimod Hydrochloride results in increased expression of ABCA1 protein] (PMID 20056921)
- UVI 3003 inhibits the reaction [Fingolimod Hydrochloride results in increased expression of ABCA1 protein] (PMID 20056921)
- Acetylcysteine inhibits the reaction [Fingolimod Hydrochloride results in decreased phosphorylation of AKT1 protein] (PMID 25939952)
- pifithrin inhibits the reaction [Fingolimod Hydrochloride results in decreased phosphorylation of AKT1 protein] (PMID 25939952)
- pyrazolanthrone inhibits the reaction [Fingolimod Hydrochloride results in decreased phosphorylation of AKT1 protein] (PMID 25939952)
- Fingolimod Hydrochloride promotes the reaction [APOA1 protein results in increased secretion of Cholesterol] (PMID 20056921)
- BECN1 mutant form inhibits the reaction [Fingolimod Hydrochloride results in increased cleavage of PARP1 protein] (PMID 25939952)
- benzyloxycarbonyl-valyl-alanyl-aspartic acid inhibits the reaction [Fingolimod Hydrochloride results in increased cleavage of BECN1 protein] (PMID 25939952)
- Fingolimod Hydrochloride results in increased expression of and results in increased cleavage of BECN1 protein (PMID 25939952)
- 3-methyladenine inhibits the reaction [Fingolimod Hydrochloride results in increased cleavage of CASP3 protein] (PMID 25939952)
- benzyloxycarbonyl-valyl-alanyl-aspartic acid inhibits the reaction [Fingolimod Hydrochloride results in increased cleavage of CASP3 protein] (PMID 25939952)
- SQSTM1 mutant form inhibits the reaction [Fingolimod Hydrochloride results in increased cleavage of CASP8 protein] (PMID 25939952)
- Estradiol inhibits the reaction [Fingolimod Hydrochloride results in decreased expression of CCND1 mRNA] (PMID 29654831)
- Fingolimod Hydrochloride inhibits the reaction [Estradiol results in decreased expression of CCND1 mRNA] (PMID 29654831)
- Fingolimod Hydrochloride inhibits the reaction [Estradiol results in increased expression of CXCR4 mRNA] (PMID 29654831)
- Fingolimod Hydrochloride inhibits the reaction [Estradiol results in increased expression of ESR1 protein] (PMID 29654831)
- Fingolimod Hydrochloride inhibits the reaction [Estradiol results in increased expression of ESR2 protein] (PMID 29654831)
- Fingolimod Hydrochloride inhibits the reaction [sphingosine 1-phosphate results in increased expression of GNAQ protein] (PMID 25980589)
- Fingolimod Hydrochloride metabolite inhibits the reaction [S1PR1 protein binds to HDAC1 protein] (PMID 24859201)
- SPHK2 protein promotes the reaction [Fingolimod Hydrochloride metabolite binds to HDAC1 protein] (PMID 24859201)
- Fingolimod Hydrochloride inhibits the reaction [sphingosine 1-phosphate results in increased expression of MMP9 mRNA] (PMID 25980589)
- Fingolimod Hydrochloride inhibits the reaction [sphingosine 1-phosphate results in increased expression of MMP9 protein] (PMID 25980589)
- 3-methyladenine inhibits the reaction [Fingolimod Hydrochloride results in increased cleavage of PARP1 protein] (PMID 25939952)
- Acetylcysteine inhibits the reaction [Fingolimod Hydrochloride results in increased cleavage of PARP1 protein] (PMID 25939952)
- benzyloxycarbonyl-valyl-alanyl-aspartic acid inhibits the reaction [Fingolimod Hydrochloride results in increased cleavage of PARP1 protein] (PMID 25939952)
- necrostatin-1 inhibits the reaction [Fingolimod Hydrochloride results in increased cleavage of PARP1 protein] (PMID 25939952)
- pifithrin inhibits the reaction [Fingolimod Hydrochloride results in increased cleavage of PARP1 protein] (PMID 25939952)
- pyrazolanthrone inhibits the reaction [Fingolimod Hydrochloride results in increased cleavage of PARP1 protein] (PMID 25939952)
- RIPK3 mutant form inhibits the reaction [Fingolimod Hydrochloride results in increased cleavage of PARP1 protein] (PMID 25939952)
- SQSTM1 mutant form inhibits the reaction [Fingolimod Hydrochloride results in increased cleavage of PARP1 protein] (PMID 25939952)
- Fingolimod Hydrochloride inhibits the reaction [sphingosine 1-phosphate results in increased expression of PLCB4 protein] (PMID 25980589)
- necrostatin-1 inhibits the reaction [Fingolimod Hydrochloride results in increased expression of RIPK1 protein] (PMID 25939952)
- RIPK3 mutant form inhibits the reaction [Fingolimod Hydrochloride results in increased phosphorylation of TP53 protein] (PMID 25939952)
- Fingolimod Hydrochloride inhibits the reaction [SPHK2 protein results in increased expression of S1PR1 protein] (PMID 24859201)
- Fingolimod Hydrochloride inhibits the reaction [sphingosine 1-phosphate results in increased expression of S1PR3 protein] (PMID 25980589)
- SPHK2 protein results in increased phosphorylation of Fingolimod Hydrochloride (PMID 24859201)
- Fingolimod Hydrochloride affects the reaction [bafilomycin A1 results in increased expression of SQSTM1 protein] (PMID 25939952)
- Acetylcysteine inhibits the reaction [Fingolimod Hydrochloride results in increased phosphorylation of TP53 protein] (PMID 25939952)
- necrostatin-1 inhibits the reaction [Fingolimod Hydrochloride results in increased phosphorylation of TP53 protein] (PMID 25939952)
- pyrazolanthrone inhibits the reaction [Fingolimod Hydrochloride results in increased phosphorylation of TP53 protein] (PMID 25939952)

Effects on cell and tissue processes:
- Fingolimod Hydrochloride results in decreased activation of immune response, in Blood (PMID 28662296)
- 3-methyladenine inhibits the reaction [Fingolimod Hydrochloride results in increased apoptotic process], in Brain, Cell Line, Tumor (PMID 25939952)
- Acetylcysteine inhibits the reaction [Fingolimod Hydrochloride results in increased apoptotic process], in Brain, Cell Line, Tumor (PMID 25939952)
- bafilomycin A1 inhibits the reaction [Fingolimod Hydrochloride results in increased apoptotic process], in Brain, Cell Line, Tumor (PMID 25939952)
- BECN1 mutant form inhibits the reaction [Fingolimod Hydrochloride results in increased apoptotic process], in Brain, Cell Line, Tumor (PMID 25939952)
- benzyloxycarbonyl-isoleucyl-glutamyl-threonyl-aspartic acid fluoromethyl ketone inhibits the reaction [Fingolimod Hydrochloride results in increased apoptotic process], in Brain, Cell Line, Tumor (PMID 25939952)
- Fingolimod Hydrochloride results in increased apoptotic process, in Brain, Cell Line, Tumor (PMID 25939952)
- Melatonin inhibits the reaction [Fingolimod Hydrochloride results in increased apoptotic process], in Brain, Cell Line, Tumor (PMID 25939952)
- pifithrin inhibits the reaction [Fingolimod Hydrochloride results in increased apoptotic process], in Brain, Cell Line, Tumor (PMID 25939952)
- pyrazolanthrone inhibits the reaction [Fingolimod Hydrochloride results in increased apoptotic process], in Brain, Cell Line, Tumor (PMID 25939952)
- SQSTM1 mutant form inhibits the reaction [Fingolimod Hydrochloride results in increased apoptotic process], in Brain, Cell Line, Tumor (PMID 25939952)
- 3-methyladenine inhibits the reaction [Fingolimod Hydrochloride results in increased autophagosome assembly], in Brain, Cell Line, Tumor (PMID 25939952)
- Fingolimod Hydrochloride results in increased autophagosome assembly, in Brain, Cell Line, Tumor (PMID 25939952)
- Fingolimod Hydrochloride analog inhibits the reaction [sphingosine 1-phosphate inhibits the reaction [1-Methyl-4-phenylpyridinium results in increased cell death]], in Dopaminergic Neurons, Cell Line, Tumor (PMID 24399507)
- benzyloxycarbonyl-valyl-alanyl-aspartic acid inhibits the reaction [Fingolimod Hydrochloride results in decreased cell population proliferation], in Brain, Cell Line, Tumor (PMID 25939952)
- Fingolimod Hydrochloride results in decreased cell population proliferation, in Brain, Cell Line, Tumor (PMID 25939952)
- Fingolimod Hydrochloride results in decreased cell population proliferation, in Prostate, Cell Line, Tumor (PMID 29654831)
- necrostatin-1 inhibits the reaction [Fingolimod Hydrochloride results in decreased cell population proliferation], in Brain, Cell Line, Tumor (PMID 25939952)
- pyrazolanthrone inhibits the reaction [Fingolimod Hydrochloride results in decreased cell population proliferation], in Brain, Cell Line, Tumor (PMID 25939952)
- RIPK3 mutant form inhibits the reaction [Fingolimod Hydrochloride results in decreased cell population proliferation], in Brain, Cell Line, Tumor (PMID 25939952)
- [Fingolimod Hydrochloride affects estrogen biosynthetic process] which results in decreased estradiol secretion, in Prostate, Cell Line, Tumor (PMID 29654831)
- Fingolimod Hydrochloride results in decreased estradiol secretion, in Prostate, Cell Line, Tumor (PMID 29654831)
- Fingolimod Hydrochloride affects estrogen biosynthetic process, in Prostate, Cell Line, Tumor (PMID 29654831)
- [Fingolimod Hydrochloride affects estrogen biosynthetic process] which results in decreased estrone secretion, in Prostate, Cell Line, Tumor (PMID 29654831)
- [Fingolimod Hydrochloride affects estrogen biosynthetic process] which results in decreased secretion of 16-hydroxyestrone, in Prostate, Cell Line, Tumor (PMID 29654831)
- [Fingolimod Hydrochloride affects estrogen biosynthetic process] which results in decreased secretion of 4-hydroxyestradiol, in Prostate, Cell Line, Tumor (PMID 29654831)
- [Fingolimod Hydrochloride affects estrogen biosynthetic process] which results in decreased secretion of Estradiol, in Prostate, Cell Line, Tumor (PMID 29654831)
- [Fingolimod Hydrochloride affects estrogen biosynthetic process] which results in decreased secretion of Estrone, in Prostate, Cell Line, Tumor (PMID 29654831)
- [Fingolimod Hydrochloride affects estrogen biosynthetic process] which results in increased abundance of 2-Methoxyestradiol, in Prostate, Cell Line, Tumor (PMID 29654831)
- [Fingolimod Hydrochloride affects estrogen biosynthetic process] which results in increased abundance of 2-methoxyestrone, in Prostate, Cell Line, Tumor (PMID 29654831)
- Fingolimod Hydrochloride results in decreased estrone secretion, in Prostate, Cell Line, Tumor (PMID 29654831)
- Fingolimod Hydrochloride metabolite results in increased histone H2B-K12 acetylation, in Cell Line, Tumor, Cell Nucleus (PMID 24859201)
- Fingolimod Hydrochloride results in increased histone H2B-K12 acetylation, in Cell Line, Tumor (PMID 24859201)
- SPHK2 protein affects the reaction [Fingolimod Hydrochloride results in increased histone H2B-K12 acetylation], in Cell Line, Tumor, Cell Nucleus (PMID 24859201)
- Fingolimod Hydrochloride metabolite results in increased histone H3-K9 acetylation, in Cell Line, Tumor, Cell Nucleus (PMID 24859201)
- Fingolimod Hydrochloride results in increased histone H3-K9 acetylation, in Cell Line, Tumor (PMID 24859201)
- SPHK2 protein affects the reaction [Fingolimod Hydrochloride results in increased histone H3-K9 acetylation], in Cell Line, Tumor, Cell Nucleus (PMID 24859201)
- Fingolimod Hydrochloride metabolite results in increased histone H4-K5 acetylation, in Cell Line, Tumor, Cell Nucleus (PMID 24859201)
- Fingolimod Hydrochloride results in increased histone H4-K5 acetylation, in Cell Line, Tumor (PMID 24859201)
- SPHK2 protein affects the reaction [Fingolimod Hydrochloride results in increased histone H4-K5 acetylation], in Cell Line, Tumor, Cell Nucleus (PMID 24859201)
- Fingolimod Hydrochloride analog inhibits the reaction [sphingosine 1-phosphate inhibits the reaction [N-acetylsphingosine results in increased negative regulation of cell population proliferation]], in Neural Stem Cells, Cell Line, Tumor (PMID 24420784)
- Fingolimod Hydrochloride results in increased negative regulation of heart rate, in Heart (PMID 28662296)
- Fingolimod Hydrochloride results in increased negative regulation of lymphocyte proliferation, in Blood, Lymphocytes (PMID 28662296)
- Fingolimod Hydrochloride results in increased negative regulation of mitotic cell cycle, in Prostate, Cell Line, Tumor (PMID 29654831)
- Fingolimod Hydrochloride results in increased negative regulation of T-helper cell differentiation, in Blood, T-Lymphocytes (PMID 28662296)
- Fingolimod Hydrochloride inhibits the reaction [sphingosine 1-phosphate results in increased positive regulation of ERK1 and ERK2 cascade], in Mammary Glands, Human, Cell Line, Tumor (PMID 25980589)
- Fingolimod Hydrochloride inhibits the reaction [sphingosine 1-phosphate results in increased positive regulation of p38MAPK cascade], in Mammary Glands, Human, Cell Line, Tumor (PMID 25980589)
- Fingolimod Hydrochloride inhibits the reaction [sphingosine 1-phosphate results in increased positive regulation of protein kinase B signaling], in Mammary Glands, Human, Cell Line, Tumor (PMID 25980589)
- Fingolimod Hydrochloride results in increased reactive oxygen species metabolic process, in Brain, Cell Line, Tumor (PMID 25939952)
- Melatonin inhibits the reaction [Fingolimod Hydrochloride results in increased reactive oxygen species metabolic process], in Brain, Cell Line, Tumor (PMID 25939952)
- necrostatin-1 inhibits the reaction [Fingolimod Hydrochloride results in increased reactive oxygen species metabolic process], in Brain, Cell Line, Tumor (PMID 25939952)
- pifithrin inhibits the reaction [Fingolimod Hydrochloride results in increased reactive oxygen species metabolic process], in Brain, Cell Line, Tumor (PMID 25939952)
- pyrazolanthrone inhibits the reaction [Fingolimod Hydrochloride results in increased reactive oxygen species metabolic process], in Brain, Cell Line, Tumor (PMID 25939952)
- RIPK3 mutant form inhibits the reaction [Fingolimod Hydrochloride results in increased reactive oxygen species metabolic process], in Brain, Cell Line, Tumor (PMID 25939952)
- [Fingolimod Hydrochloride co-treated with Atenolol] results in decreased regulation of heart rate, in Cardiovascular System (PMID 18196225)
- Fingolimod Hydrochloride inhibits the reaction [Isoproterenol results in increased regulation of heart rate], in Heart (PMID 18218783)
- Fingolimod Hydrochloride results in decreased regulation of heart rate, in Cardiovascular System (PMID 18196225)
- Fingolimod Hydrochloride results in decreased regulation of heart rate, in Heart (PMID 18218783)
- Isoproterenol inhibits the reaction [Fingolimod Hydrochloride results in decreased regulation of heart rate], in Heart (PMID 18218783)
